Organism: Homo sapiens

Subunits
Adrenocortical dysplasia protein homolog (ACD, UniProt Q96AP0). Component of the shelterin complex (telosome) that is involved in the regulation of telomere length and protection. Shelterin associates with arrays of double-stranded TTAGGG repeats added by telomerase and protects chromosome ends; without its protective activity, telomeres are no longer hidden from the DNA damage surveillance and chromosome ends are inappropriately processed by DNA repair pathways. Promotes binding of POT1 to single-stranded telomeric DNA. Modulates the inhibitory effects of POT1 on telomere elongation. The ACD-POT1 heterodimer enhances telomere elongation by increasing telomerase processivity. Plays a role in shelterin complex assembly. May play a role in organogenesis.
Protection of telomeres protein 1 (POT1, UniProt Q9NUX5). Component of the telomerase ribonucleoprotein (RNP) complex that is essential for the replication of chromosome termini. Is a component of the double-stranded telomeric DNA-binding TRF1 complex which is involved in the regulation of telomere length by cis-inhibition of telomerase. Also acts as a single-stranded telomeric DNA-binding protein and thus may act as a downstream effector of the TRF1 complex and may transduce information about telomere maintenance and/or length to the telomere terminus. Component of the shelterin complex (telosome) that is involved in the regulation of telomere length and protection. Shelterin associates with arrays of double-stranded TTAGGG repeats added by telomerase and protects chromosome ends; without its protective activity, telomeres are no longer hidden from the DNA damage surveillance and chromosome ends are inappropriately processed by DNA repair pathways. Binds to two or more telomeric single-stranded 5'-TTAGGG-3' repeats (G-strand) and with high specificity to a minimal telomeric single-stranded 5'-TAGGGTTAG-3' sequence. Binds telomeric single-stranded sequences internally or at proximity of a 3'-end. Its activity is TERT dependent but it does not increase TERT activity by itself. In contrast, the ACD-POT1 heterodimer enhances telomere elongation by increasing telomerase processivity.
Telomeric repeat-binding factor 1 (TERF1, UniProt P54274). Binds the telomeric double-stranded 5'-TTAGGG-3' repeat and negatively regulates telomere length. Involved in the regulation of the mitotic spindle. Component of the shelterin complex (telosome) that is involved in the regulation of telomere length and protection. Shelterin associates with arrays of double-stranded 5'-TTAGGG-3' repeats added by telomerase and protects chromosome ends; without its protective activity, telomeres are no longer hidden from the DNA damage surveillance and chromosome ends are inappropriately processed by DNA repair pathways.
Telomeric repeat-binding factor 2 (TERF2, UniProt Q15554). Binds the telomeric double-stranded 5'-TTAGGG-3' repeat and plays a central role in telomere maintenance and protection against end-to-end fusion of chromosomes. In addition to its telomeric DNA-binding role, required to recruit a number of factors and enzymes required for telomere protection, including the shelterin complex, TERF2IP/RAP1 and DCLRE1B/Apollo. Component of the shelterin complex (telosome) that is involved in the regulation of telomere length and protection. Shelterin associates with arrays of double-stranded 5'-TTAGGG-3' repeats added by telomerase and protects chromosome ends; without its protective activity, telomeres are no longer hidden from the DNA damage surveillance and chromosome ends are inappropriately processed by DNA repair pathways. Together with DCLRE1B/Apollo, plays a key role in telomeric loop (T loop) formation by generating 3' single-stranded overhang at the leading end telomeres: T loops have been proposed to protect chromosome ends from degradation and repair. Required both to recruit DCLRE1B/Apollo to telomeres and activate the exonuclease activity of DCLRE1B/Apollo. Preferentially binds to positive supercoiled DNA. Together with DCLRE1B/Apollo, required to control the amount of DNA topoisomerase (TOP1, TOP2A and TOP2B) needed for telomere replication during fork passage and prevent aberrant telomere topology. Recruits TERF2IP/RAP1 to telomeres, thereby participating in to repressing homology-directed repair (HDR), which can affect telomere length.
Telomeric repeat-binding factor 2-interacting protein 1 (TERF2IP, UniProt Q9NYB0). Acts both as a regulator of telomere function and as a transcription regulator. Involved in the regulation of telomere length and protection as a component of the shelterin complex (telosome). In contrast to other components of the shelterin complex, it is dispensible for telomere capping and does not participate in the protection of telomeres against non-homologous end-joining (NHEJ)-mediated repair. Instead, it is required to negatively regulate telomere recombination and is essential for repressing homology-directed repair (HDR), which can affect telomere length. Does not bind DNA directly: recruited to telomeric double-stranded 5'-TTAGGG-3' repeats via its interaction with TERF2. Independently of its function in telomeres, also acts as a transcription regulator: recruited to extratelomeric 5'-TTAGGG-3' sites via its association with TERF2 or other factors, and regulates gene expression. When cytoplasmic, associates with the I-kappa-B-kinase (IKK) complex and acts as a regulator of the NF-kappa-B signaling by promoting IKK-mediated phosphorylation of RELA/p65, leading to activate expression of NF-kappa-B target genes.
TERF1-interacting nuclear factor 2 (TINF2, UniProt Q9BSI4). Component of the shelterin complex (telosome) that is involved in the regulation of telomere length and protection. Shelterin associates with arrays of double-stranded TTAGGG repeats added by telomerase and protects chromosome ends; without its protective activity, telomeres are no longer hidden from the DNA damage surveillance and chromosome ends are inappropriately processed by DNA repair pathways. Plays a role in shelterin complex assembly. Isoform 1 may have additional role in tethering telomeres to the nuclear matrix.

Enzyme or complex: TRF1-TIN2 complex 1